Relations of Homo sapiens PLGLB2 in Comparative Toxicogenomics Database, through Pathway Commons

PLGLB2 is affected by Silver [PMID 26014281]; aflatoxin B1 [PMID 27153756]; benzo[a]pyrene [PMID 32234424]; cadmium atom [PMID 24376830]; ethyl methanesulfonate [PMID 23649840]; methyl methanesulfonate [PMID 23649840]; paracetamol [PMID 29067470]; trichostatin A [PMID 24935251]; valproic acid [PMID 24935251, 29154799].